NAM8 (SGD:S000001128)
GO-CAM causal activity model. Organism: Saccharomyces cerevisiae S288C.

Annotated activities:
- NAM8 has mRNA binding [high throughput direct assay: PMID 23222640]
- NAM8 has mRNA binding; input SMD1; input SMD3; input SNP1; input SNU56; input STO1; input YHC1 [physical interaction: PMID 10072386]
- NAM8 acts in mRNA splicing, via spliceosome [physical interaction: PMID 10072386]
- NAM8 acts in mRNA splice site recognition [mutant phenotype: PMID 10072385]
- NAM8 acts in positive regulation of mRNA splicing, via spliceosome [mutant phenotype: PMID 10983980]
Other statements:
- NAM8 (located in cytoplasm) [direct assay: PMID 23222640]
- NAM8 (located in nucleus) [direct assay: PMID 23222640]
- NAM8 (part of U1 snRNP) [direct assay: PMID 9630245]
- NAM8 (part of U2-type prespliceosome) [direct assay: PMID 16618970]
- NAM8 (part of commitment complex) [physical interaction: PMID 10072386]